Enzyme: fruit bromelain
EC 3.4.22.33
Class: Hydrolases > Acting on peptide bonds (peptidases) > Cysteine endopeptidases
Also called: juice bromelain; ananase; bromelase; bromelin; extranase; pinase; pineapple enzyme; traumanase; fruit bromelain FA2

Reaction
- Hydrolysis of proteins with broad specificity for peptide bonds. Bz-Phe-Val-Arg!NHMec is a good synthetic substrate, but there is no action on Z-Arg-Arg-NHMec (c.f. stem bromelain)

Comment
- From the pineapple plant, Ananas comosus. Scarcely inhibited by chicken cystatin. Another cysteine endopeptidase, with similar action on small molecule substrates, pinguinain, is obtained from the related plant, Bromelia pinguin, but pinguinain differs from fruit bromelain in being inhibited by chicken cystatin [4].

History
- EC 3.4.22.33 created 1965 as EC 3.4.4.24, transferred 1972 to EC 3.4.22.4, part transferred 1992 to EC 3.4.22.33

References
- Sasaki M et al. Antigenic determinant common to four kinds of thiol proteases of plant origin. J Biochem (Tokyo) 74:635-7 (1973) PMID:4127920
- Yamada F et al. Purification and characterization of a proteinase from pineapple fruit, fruit bromelain FA2. J Biochem (Tokyo) 79:1223-34 (1976) PMID:956152
- Ota S et al. Reinvestigation of fractionation and some properties of the proteolytically active components of stem and fruit bromelains. J Biochem (Tokyo) 98:219-28 (1985) PMID:4044551
- Rowan AD et al. The cysteine proteinases of the pineapple plant. Biochem J 266:869-75 (1990) PMID:2327970
